naratriptan
Homo sapiens, Comparative Toxicogenomics Database, MeSH C106783

Naratriptan binds to protein:
- HTR1B, HTR1D (PMID 9170336)

Effects on cell and tissue processes:
- naratriptan results in increased vasoconstriction, in Coronary Vessels (PMID 9170336)
